MNXR162731: Efflux of simvastatin by P-gp from the enterocytes into lumen

Reaction: H(+) [side 1] + simvastatin [side 2] + ADP [side 1] + phosphate [side 1] = simvastatin [side 1] + ATP [side 1] + H2O [side 1]
Mass and charge balanced. Transport between compartments.
Compounds:
- H(+) (MNXM1; mnx:PROTON), H, charge 1, SMILES [H+]
- simvastatin (MNXM21753; chebi:9150), C25H38O5, charge 0, SMILES CCC(C)(C)C(=O)O[C@H]1C[C@@H](C)C=C2C=C[C@H](C)[C@H](CC[C@@H]3C[C@@H](O)CC(=O)O3)[C@H]21
- ADP (MNXM40333; chebi:456216), C10H12N5O10P2, charge -3, SMILES NC1=NC=NC2=C1N=CN2[C@@H]1O[C@H](COP(=O)([O-])OP(=O)([O-])[O-])[C@@H](O)[C@H]1O
- phosphate (MNXM9; chebi:43474), HO4P, charge -2, SMILES [H]OP(=O)([O-])[O-]
- ATP (MNXM3; chebi:30616), C10H12N5O13P3, charge -4, SMILES NC1=NC=NC2=C1N=CN2[C@@H]1O[C@H](COP(=O)([O-])OP(=O)([O-])OP(=O)([O-])[O-])[C@@H](O)[C@H]1O
- H2O (WATER; mnx:WATER), H2O, charge 0, SMILES [H]O[H]

The same reaction in each source database:
- BiGG SMVtu (Efflux of simvastatin by P-gp from the enterocytes into lumen): ADP C10H12N5O10P2 [cytosol] + H+ [cytosol] + Phosphate [cytosol] + Simvastatin lactone form [extracellular] = ATP C10H12N5O13P3 [cytosol] + H2O H2O [cytosol] + Simvastatin lactone form [cytosol]
- VMH SMVtu: Water [cytosol] + ATP [cytosol] + simvastatin lactone form [cytosol] => h [cytosol] + ADP [cytosol] + hydrogenphosphate [cytosol] + simvastatin lactone form [extracellular]
